MNXR113943: mycothiol S-conjugate amidohydrolase (N-acetyl-L-cysteine-S-conjugate-forming)

Reaction: mycothiol S-conjugate + H2O = 1D-myo-inositol 2-amino-2-deoxy-alpha-D-glucopyranoside + an N-acetyl-L-cysteine-S-conjugate
Not balanced or not checked.
Compounds:
- mycothiol S-conjugate (MNXM62735; chebi:59633), C17H29N2O12S*, charge 0, SMILES [*]SC[C@H](NC(C)=O)C(=O)N[C@H]1[C@@H](O[C@@H]2[C@H](O)[C@H](O)[C@@H](O)[C@H](O)[C@H]2O)O[C@H](CO)[C@@H](O)[C@@H]1O
- H2O (WATER; mnx:WATER), H2O, charge 0, SMILES [H]O[H]
- 1D-myo-inositol 2-amino-2-deoxy-alpha-D-glucopyranoside (MNXM727586; chebi:58886), C12H24NO10, charge 1, SMILES [NH3+][C@H]1[C@@H](O[C@@H]2[C@H](O)[C@H](O)[C@@H](O)[C@H](O)[C@H]2O)O[C@H](CO)[C@@H](O)[C@@H]1O
- an N-acetyl-L-cysteine-S-conjugate (MNXM737352; chebi:58718), C5H7NO3S*, charge -1, SMILES [*]SC[C@H](NC(C)=O)C(=O)[O-]
EC numbers: 3.5.1.115 (mycothiol S-conjugate amidase)

The same reaction in each source database:
- KEGG R10617 (mycothiol S-conjugate amidohydrolase (N-acetyl-L-cysteine-S-conjugate-forming)): Mycothiol S-conjugate + H2O <=> S-Substituted N-acetyl-L-cysteine + 1-O-(2-Amino-2-deoxy-alpha-D-glucopyranosyl)-1D-myo-inositol
- MetaCyc RXN-14640: a mycothiol S-conjugate + H2O => 1-(2-amino-2-deoxy-alpha-D-glucopyranosyl)-1D-myo-inositol + a mercapturate
- Rhea 36543: mycothiol S-conjugate + H2O = an N-acetyl-L-cysteine-S-conjugate + 1D-myo-inositol 2-amino-2-deoxy-alpha-D-glucopyranoside
